PCSK2 (proprotein convertase subtilisin/kexin type 2)
Signalling relations curated in SPIKE. Organism: Homo sapiens.

Interacts with: SCG5 (IP) [PMID 16713569]